Adenosylcobalamin biosynthesis in Syntrophobacter fumaroxidans (strain DSM 10017 / MPOB)

Class: Cofactor biosynthesis

Member: Cobyric acid synthase, gene cobQ (Sfum_1739), UniProt A0LJ24
  Function: Catalyzes amidations at positions B, D, E, and G on adenosylcobyrinic A,C-diamide. NH(2) groups are provided by glutamine, and one molecule of ATP is hydrogenolyzed for each amidation.
  Evidence for the pathway: by sequence model

Sub-pathway: adenosylcobalamin from cob(II)yrinate a,c-diamide
Step 7 of 7: Adenosylcobinamide-GDP ribazoletransferase, gene cobS (Sfum_2609), UniProt A0LLI5, EC 2.7.8.26
  alpha-ribazole + adenosylcob(III)inamide-GDP = adenosylcob(III)alamin + GMP + H(+) [RHEA:16049]
  alpha-ribazole 5'-phosphate + adenosylcob(III)inamide-GDP = adenosylcob(III)alamin 5'-phosphate + GMP + H(+) [RHEA:23560]
  Cofactors: Mg(2+)
  Location: Cell inner membrane; Multi-pass membrane protein
  Function: Joins adenosylcobinamide-GDP and alpha-ribazole to generate adenosylcobalamin (Ado-cobalamin). Also synthesizes adenosylcobalamin 5'-phosphate from adenosylcobinamide-GDP and alpha-ribazole 5'-phosphate.
  Evidence for the pathway: by sequence model
